Reaction: 3-(2-hydroxyphenyl)propanoate + H(+) = 3,4-dihydrocoumarin + H2O
Mass and charge balanced.

The same reaction in each source database:
- KEGG: Dihydrocoumarin + H2O <=> 3-(2-Hydroxyphenyl)propanoate
- MetaCyc: H2O + 3,4-dihydrocoumarin => H+ + melilotate
- Rhea: 3,4-dihydrocoumarin + H2O = 3-(2-hydroxyphenyl)propanoate + H(+)
- ModelSEED: H2O + Dihydrocoumarin = H+ + Melilotate

Names: dihydrocoumarin lactonohydrolase; Dihydrocoumarin lactonohydrolase; Dihydrocoumarin lipase; R03692; dihydrocoumarin hydrolase; rxn251_v; rxn251_p
EC numbers: 3.1.1.35 (dihydrocoumarin hydrolase)
Source identifiers: KEGG R03692, MetaCyc DIHYDROCOUMARIN-LIPASE-RXN, Rhea 10360, ModelSEED rxn02621, ModelSEED rxn33435, ModelSEED rxn33443
MetaNetX MNXR108345
